Complex: HFE-HJV-TFR2 complex
Species: Homo sapiens
Database: CORUM
Description: HFE, TfR2, and HJV physically interact on the surface of hepatocytes. This complex controls the iron hormone hepcidin (PMID: 22728873).
Functions: intracellular iron ion homeostasis
Cell line: HuH7 hepatoma-derived cells
Purification: coimmunoprecipitation; cosedimentation through density gradient
Reference: PMID 22728873

Subunits (3):
- HJV (hemojuvelin BMP co-receptor): Hemojuvelin
- HFE (homeostatic iron regulator): Hereditary hemochromatosis protein
- TFR2 (transferrin receptor 2): Transferrin receptor protein 2
